D-glycero-D-manno-heptose 7-phosphate biosynthesis in Haemophilus influenzae (strain 86-028NP)

Class: Carbohydrate biosynthesis

Sub-pathway: D-glycero-alpha-D-manno-heptose 7-phosphate and D-glycero-beta-D-manno-heptose 7-phosphate from sedoheptulose 7-phosphate
Step 1 of 1: Phosphoheptose isomerase, gene gmhA (NTHI1350), UniProt Q4QLB7, EC 5.3.1.28
  2 D-sedoheptulose 7-phosphate = D-glycero-alpha-D-manno-heptose 7-phosphate + D-glycero-beta-D-manno-heptose 7-phosphate [RHEA:27489]
  Cofactors: Zn(2+)
  Location: Cytoplasm
  Evidence for the pathway: by sequence model
